Caption: Hedgehog pathway. In absence of Hedgehog (Hh), PTCH1 binds to SMO, whereas in presence of Hh, the complex Hh-PTCH1 internalizes and releases SMO. Free SMO activates a family of transcription factors, including GLI (adapted from []).
Paper: General Aspects of Colorectal Cancer. Josep J. Centelles. ISRN Oncol. 2012;2012:139268. PMC3504424, F6
Pathway figure: Hedgehog pathway
